Relations of Homo sapiens IGKV1D-12 in Comparative Toxicogenomics Database, through Pathway Commons

IGKV1D-12 is affected by 2,4,6-tribromophenol [PMID 31675489]; 2,4-dibromophenyl 2,4,6-tribromophenyl ether [PMID 31675489]; bisphenol A [PMID 31675489].